Caption: Schematic pathway of cuboidal parietal epithelial cell (PEC) formation caused by alcohol or ADH3 deficiency. (a) Physiological testosterone metabolism pathway. ADH functions as an NAD-dependent oxidase, converting 19-hydroxytestosterone to 19-oxotestosterone [15]. (b) During CAC, ethanol acts as a competitive substrate for ADH in testosterone metabolism, inhibiting the oxidation of 19-hydroxytestosterone. This suppression of testosterone metabolism leads to increased levels of 19-hydroxytestosterone and testosterone, which in turn promote the formation of cuboidal PECs. (c) In the absence of ADH3, testosterone metabolism is impaired, resulting in the accumulation of 19-hydroxytestosterone and testosterone, which also contributes to the formation of cuboidal PECs
Paper: Class III Alcohol Dehydrogenase Modulates Renal Parietal Epithelial Cell Transformation During Chronic Alcohol Consumption in Mice. Midori Katsuyama, et al. Int J Mol Sci. 2025 Jul;26(13). PMC12249581, F5
Pathway figure: Schematic pathway of cuboidal parietal epithelial cell (PEC) formation caused by alcohol or ADH3 deficiency
